# SdsR regulon

Organism: Escherichia coli K-12 MG1655
Source: RegulonDB 14.5
Regulator type: small RNA
Targets: 5 genes (0 activated, 5 repressed, 0 both)
Sequences: binding site in capitals, flanks in lower case

Regulated transcription units and genes:
- mutS: mutS, DNA mismatch repair protein MutS
    repressor, site ggcctggacaCGCTGAAAGTTGGCTTTAATGCGGtgcacggcta at 1395.5 from the first gene; weak evidence (inferred from physical interaction). PMID 23511474
- tolC: tolC, outer membrane channel TolC
    repressor, site cagtttgatcGCGCTAAatactgcttc at -30.0 from the first gene; strong evidence (inferred from expression pattern; site mutation). PMID 26811318
- yhcB: yhcB, inner membrane protein YhcB
    repressor, site cctgggaataTGCGCTAattgggttag at 17.0 from the first gene; strong evidence (inferred from expression pattern; site mutation). PMID 30293519
- yeaGH: yeaG, protein kinase YeaG; yeaH, DUF444 domain-containing protein YeaH
    repressor, site cggctcttaaCCTGTGCTAAAaaacgaaagg at -26.0 from the first gene; strong evidence (inferred from genetic interaction; site mutation). PMID 38142457

Encoded by: sdsR
Also called: RyeB; Tkpe79; SdsR
